Pathway figure: Proposed mechanisms of hair cell regeneration
Paper: Sensory hair cell development and regeneration: similarities and differences. Patrick J. Atkinson, et al. Development. 2015 May 1;142(9):1561-1571. PMC4419275, F4
Automatic matches of the figure's words to Homo sapiens gene names (unchecked): WNT4, WNT11, WNT2B, WNT9A, WNT16, WNT2, WNT3, NOTCH3, CDKN1B, WNT9B, CTNNB1, WNT10B, WNT5A, WNT10A, WNT5B, WNT3A, ATOH1, WNT7B, WNT8A, WNT8B, NOTCH2, WNT6, WNT1, NOTCH1, WNT7A, NOTCH4

Caption: Proposed mechanisms of hair cell regeneration. Supporting cells can classically regenerate hair cells via two mechanisms: mitotic hair cell regeneration and direct transdifferentiation. Enhancing the Wnt/β-catenin signaling pathway or inhibiting cell cycle inhibitors such as p27Kip1 may constitute approaches to enhance mitotic regeneration. By contrast, Notch inhibition and Atoh1 overexpression may promote the direct conversion of supporting cells into hair cells.
